FBXW2: pathway-derived functional interactions
Reactome functional interaction network. Organism: Homo sapiens.

- FBXW2 acts on [catalysis, same complex, shared input] UBE2A.
- FBXW2 acts on and is acted on by [catalysis, same complex, shared input] CCDC22, COMMD1, CUL1, DCUN1D3, RBX1, RPS27A, SKP1, UBA52, UBB, UBC.
- FBXW2 acts on and is acted on by [catalysis, shared input] BTRC, CCNF, DTX3L, FBXL12, FBXL13, FBXL14, FBXL15, FBXL16, FBXL18, FBXL19, FBXL20, FBXL21P, FBXL22, FBXL3, FBXL4, FBXL5, FBXL7, FBXL8, FBXO10, FBXO11, FBXO15, FBXO17, FBXO2, FBXO21, FBXO22, FBXO27, FBXO30, FBXO31, FBXO32, FBXO4, FBXO40, FBXO41, FBXO44, FBXO6, FBXO7, FBXO9, FBXW10, FBXW11, FBXW12, FBXW4, FBXW5, FBXW7, FBXW8, FBXW9, HECTD2, HERC5, HERC6, HUWE1, LMO7, LONRF1, MIB2, MYLIP, NEDD4L, RBBP6, RBCK1, RLIM, RNF114, RNF115, RNF144B, RNF19A, RNF19B, RNF213, RNF217, SIAH1, SIAH2, SKP2, SMURF2, SPSB1, TRIM21, TRIM36, TRIM69, TRIP12, UBR2, UNKL, WSB1, ZNRF1, ZNRF2.
- FBXW2 is acted on by [catalysis, inhibition, same complex, shared input] DCUN1D1, NEDD8, UBE2M.
- FBXW2 is acted on by [catalysis] COPS2, COPS3, COPS4, COPS5, COPS6, COPS7A, COPS7B, COPS8, GPS1.
- FBXW2 is functionally linked, without direction, to [same complex, shared input] CAND1.